Reaction: ATP + 2-Chloro-2'-deoxyadenosine <-> ADP + 2-Chloro-2'-deoxyadenosine 5'-monophosphate (SABIO-RK)

Bos taurus: deoxyguanosine kinase (EC 2.7.1.113), DGUOK (Q2KIN2). Source: Substrate specificity of mitochondrial 2'-deoxyguanosine kinase. Efficient phosphorylation of 2-chlorodeoxyadenosine (PMID 7901204).
  ATP + 2-Chloro-2'-deoxyadenosine => 2-Chloro-2'-deoxyadenosine 5'-monophosphate + ADP; tissue brain; pH 7.6, 37 °C; Km(2-Chloro-2'-deoxyadenosine) 8.5e-05 M, Vmax/Km(2-Chloro-2'-deoxyadenosine) 0.0008167 l g^-1 s^-1, Vmax 6.933e-08 mol s^-1 g^-1, concentration(ATP) 0.005 M